Target: ABLIM1
Organism: Homo sapiens
Identifier: O14639
Protein name: Actin-binding LIM protein 1

Regulation collected from pathway and interaction resources:
1. ATM (Serine-protein kinase ATM) acts on ABLIM1 [NetworKIN, SPIKE; PMID 17570479, 17525332]
2. ATR (Serine/threonine-protein kinase ATR) acts on ABLIM1 [SPIKE; PMID 18077418]
3. MYC (Myc proto-oncogene protein) activates ABLIM1 [SPIKE; PMID 17093053]
4. E2F4 (Transcription factor E2F4) regulates transcription of ABLIM1 [HTRIdb; PMID 17531812]
5. FOXP3 (Forkhead box protein P3) regulates transcription of ABLIM1 [HTRIdb; PMID 20554955]
6. Binding partners, no direction known: BEGAIN [HPRD, SPIKE; PMID 16189514]; CALCOCO2 [HPRD, SPIKE; PMID 16189514, 17145710]; GOLGA2 [HPRD, SPIKE; PMID 16189514]; HOOK2 [HPRD, SPIKE; PMID 16189514]; KRT15 [HPRD, SPIKE; PMID 16189514]; LDOC1 [HPRD, InnateDB, SPIKE; PMID 16189514]; SFN [IntAct, SPIKE; PMID 15778465, 36931259]; SREBF2 [SPIKE; PMID 20936779]; TRAF2 [HPRD, SPIKE; PMID 16189514, 16713569]; TSC22D4 [HPRD, SPIKE; PMID 16189514, 16713569]; USHBP1 [HPRD, SPIKE; PMID 16189514, 16713569]; VIM [HPRD, SPIKE; PMID 16189514]; YWHAE [HINT, IntAct; PMID 35271311, 36931259]; YWHAG [HINT, HPRD; PMID 33961781, 35271311, 36931259, 15324660]; YWHAZ [HINT, IntAct; PMID 33961781, 35271311, 36931259]

Intercellular roles and location: intracellular